EC 1.1.3.47: 5-(hydroxymethyl)furfural oxidase (BRENDA) (part 2 of 3)

kcat/KM:
- 0.0001 mM-1 s-1 for (S)-1-phenylethanol (mutant enzyme W466F, at pH 7.5 and 25°C); Methylovorus sp. MP688 [Dijkman 2015]
- 0.00055 mM-1 s-1 for (S)-1-phenylethanol (mutant enzyme W466A, at pH 7.5 and 25°C); Methylovorus sp. MP688 [Dijkman 2015]
- 0.001 mM-1 s-1 for 5-formylfuran-2-carboxylate (pH 7, 25°C); Methylovorus sp. MP688 [Vinambres 2020]
- 0.0015 mM-1 s-1 for 5-formylfuran-2-carboxylate (pH 7, 25°C); Pseudomonas nitroreducens [Vinambres 2020]
- 0.0023 mM-1 s-1 for 5-formylfuran-2-carboxylate (pH 7, 25°C); Pseudomonas sp. 11/12A [Vinambres 2020]
- 0.0025 mM-1 s-1 for furan-2,5-dicarbaldehyde (pH 7, 25°C); Pseudomonas sp. 11/12A [Vinambres 2020]
- 0.003 mM-1 s-1 for furan-2,5-dicarbaldehyde (pH 7, 25°C); Pseudomonas nitroreducens [Vinambres 2020]
- 0.005 mM-1 s-1 for 5-formylfuran-2-carboxylate (wild type enzyme, at pH 7.5 and 25°C); Methylovorus sp. MP688 [Dijkman 2015]
- 0.0057 mM-1 s-1 for 4-Hydroxy-3-methoxybenzyl alcohol (mutant enzyme H467A, at pH 7.5 and 25°C); Methylovorus sp. MP688 [Dijkman 2015]
- 0.015 mM-1 s-1 for furan-2,5-dicarbaldehyde (pH 7, 25°C); Methylovorus sp. MP688 [Vinambres 2020]
- 0.0167 mM-1 s-1 for 2,5-hydroxymethylfurancarboxylic acid (pH 6.0, 25°C); Pleurotus eryngii [Ferreira 2015]
- 0.0167 mM-1 s-1 for 5-(hydroxymethyl)furan-2-carboxylic acid (pH 6.0, 25°C); Pleurotus eryngii [Ferreira 2015]
- 0.026 mM-1 s-1 for 5-formylfuran-2-carboxylate (mutant enzyme W466F, at pH 7.5 and 25°C); Methylovorus sp. MP688 [Dijkman 2015]
- 0.041 mM-1 s-1 for 5-formylfuran-2-carboxylate (mutant enzyme V367R, at pH 7.5 and 25°C); Methylovorus sp. MP688 [Dijkman 2015]
- 0.047 mM-1 s-1 for 5-(hydroxymethyl)furfural (pH 7, 25°C); Pseudomonas nitroreducens [Vinambres 2020]
- 0.05 mM-1 s-1 for 5-(hydroxymethyl)furfural (pH 7, 25°C); Pseudomonas sp. 11/12A [Vinambres 2020]
- 0.072 mM-1 s-1 for 5-formyl-2-furan carboxylic acid (pH 6, 30°C); Trametes cinnabarina [Daou 2019]
- 0.088 mM-1 s-1 for 5-(hydroxymethyl)furan-2-carboxylic acid (mutant Y334W, pH 7,25°C); Colletotrichum graminicola [Mathieu 2020]
- 0.096 mM-1 s-1 for 5-(hydroxymethyl)furfural (pH 6, 30°C); Trametes cinnabarina [Daou 2019]
- 0.118 mM-1 s-1 for 5-(hydroxymethyl)furfural (pH 6, 30°C); Trametes cinnabarina [Daou 2019]
- 0.15 mM-1 s-1 for 5-(hydroxymethyl)furfural (pH 7, 25°C); Methylovorus sp. MP688 [Vinambres 2020]
- 0.157 mM-1 s-1 for 2,5-diformylfuran (pH 6.0, 25°C); Pleurotus eryngii [Ferreira 2015]
- 0.215 mM-1 s-1 for 5-hydroxymethylfurfural (pH 6.0, 25°C); Pleurotus eryngii [Ferreira 2015]
- 0.29 mM-1 s-1 for 4-methoxybenzyl alcohol (pH 7.5, 25°C); Fusarium oxysporum f. sp. lycopersici [Cleveland 2021]
- 0.36 mM-1 s-1 for 2,5-diformylfuran (pH 7.5, 25°C); Fusarium graminearum [Cleveland 2021]
- 0.38 mM-1 s-1 for 2,5-diformylfuran (pH 7.5, 25°C); Fusarium oxysporum f. sp. lycopersici [Cleveland 2021]
- 0.42 mM-1 s-1 for 5-hydroxymethylfurfural (wild-type, pH 6, 25°C); Pleurotus eryngii [Vina-Gonzalez 2020]
- 0.43 mM-1 s-1 for benzyl alcohol (pH 7.5, 25°C); Fusarium graminearum [Cleveland 2021]
- 0.52 mM-1 s-1 for 5-hydroxymethylfurfural (mutant H91N/L170M, pH 6, 25°C); Pleurotus eryngii [Vina-Gonzalez 2020]
- 0.54 mM-1 s-1 for 4-methoxybenzyl alcohol (pH 7.5, 25°C); Fusarium graminearum [Cleveland 2021]
- 0.55 mM-1 s-1 for 4-Hydroxy-3-methoxybenzyl alcohol (mutant enzyme N511A, at pH 7.5 and 25°C); Methylovorus sp. MP688 [Dijkman 2015]
- 0.57 mM-1 s-1 for 5-(hydroxymethyl)furan-2-carboxylic acid (mutant Y334F, pH 7,25°C); Colletotrichum graminicola [Mathieu 2020]
- 0.75 mM-1 s-1 for 4-Hydroxy-3-methoxybenzyl alcohol (mutant enzyme W466A, at pH 7.5 and 25°C); Methylovorus sp. MP688 [Dijkman 2015]
- 0.86 mM-1 s-1 for 5-(hydroxymethyl)furan-2-carboxylic acid (pH 7.5, 25°C); Fusarium graminearum [Cleveland 2021]
- 0.94 mM-1 s-1 for furan-2,5-dicarbaldehyde (pH 7.0, 25°C); Methylovorus sp. MP688 [Dijkman 2014a]
- 1 mM-1 s-1 for benzyl alcohol (pH 7.5, 25°C); Fusarium oxysporum f. sp. lycopersici [Cleveland 2021]
- 1.1 mM-1 s-1 for 5-(hydroxymethyl)furan-2-carboxylic acid (wild-type, pH 7,25°C); Colletotrichum graminicola [Mathieu 2020]
- 1.3 mM-1 s-1 for Vanillyl alcohol (pH 7, 25°C); Pseudomonas nitroreducens [Vinambres 2020]
- 1.34 mM-1 s-1 for 5-hydroxymethylfurfural (mutant Y334W, pH 7,25°C); Colletotrichum graminicola [Mathieu 2020]
- 1.44 mM-1 s-1 for 5-formyl-2-furan carboxylic acid (pH 6, 30°C); Trametes cinnabarina [Daou 2019]
- 1.5 mM-1 s-1 for 5-hydroxymethylfurfural (pH 7.5, 25°C); Fusarium oxysporum f. sp. lycopersici [Cleveland 2021]
- 1.51 mM-1 s-1 for 5-hydroxymethylfurfural (mutant H91N/L170M/F501W, pH 6, 25°C); Pleurotus eryngii [Vina-Gonzalez 2020]
- 1.6 mM-1 s-1 for 4-Hydroxy-3-methoxybenzyl alcohol (mutant enzyme V465A, at pH 7.5 and 25°C); Methylovorus sp. MP688 [Dijkman 2015]
- 1.7 mM-1 s-1 for 5-(hydroxymethyl)furan-2-carboxylic acid (pH 7.5, 25°C); Fusarium oxysporum f. sp. lycopersici [Cleveland 2021]
- 1.8 mM-1 s-1 for 4-Hydroxy-3-methoxybenzyl alcohol (mutant enzyme M103A, at pH 7.5 and 25°C); Methylovorus sp. MP688 [Dijkman 2015]
- 11 mM-1 s-1 for veratryl alcohol (pH 7.5, 25°C); Fusarium graminearum [Cleveland 2021]
- 12 mM-1 s-1 for 4-Hydroxy-3-methoxybenzyl alcohol (mutant enzyme F434A, at pH 7.5 and 25°C); Methylovorus sp. MP688 [Dijkman 2015]
- 14.4 mM-1 s-1 for 5-hydroxymethylfurfural (mutant Y334F, pH 7,25°C); Colletotrichum graminicola [Mathieu 2020]
- 15 mM-1 s-1 for terephthaldehyde (pH 7.0, 25°C); Methylovorus sp. MP688 [Dijkman 2014a]
- 18 mM-1 s-1 for 4-Hydroxy-3-methoxybenzyl alcohol (mutant enzyme V367K, at pH 7.5 and 25°C); Methylovorus sp. MP688 [Dijkman 2015]
- 18.7 mM-1 s-1 for 5-(hydroxymethyl)furfural (mutant I73V/H74Y/G356H/V367L/T414K/A419Y/A435E, pH 8.0, 25°C); Methylovorus sp. MP688 [Martin 2018]
- 19.4 mM-1 s-1 for 5-hydroxymethylfurfural (wild-type, pH 7,25°C); Colletotrichum graminicola [Mathieu 2020]
- 2.1 mM-1 s-1 for 5-hydroxymethylfurfural (pH 7.5, 25°C); Fusarium graminearum [Cleveland 2021]
- 2.2 mM-1 s-1 for 5-formylfuran-2-carboxylate (mutant enzyme V367R/W466F, at pH 7.5 and 25°C); Methylovorus sp. MP688 [Dijkman 2015]
- 2080 mM-1 s-1 for 4-methoxybenzyl alcohol (pH 6, 25°C, presence of 0.8 mM formylfurancarboxylic acid); Pleurotus eryngii [Serrano 2019]
- 21 mM-1 s-1 for 4-Hydroxy-3-methoxybenzyl alcohol (mutant enzyme V367R, at pH 7.5 and 25°C); Methylovorus sp. MP688 [Dijkman 2015]
- 2250 mM-1 s-1 for 4-methoxybenzyl alcohol (pH 6, 25°C, presence of 6 mM formylfurancarboxylic acid); Pleurotus eryngii [Serrano 2019]
- 23.4 mM-1 s-1 for furan-2,5-dicarbaldehyde (pH 6, 30°C); Trametes cinnabarina [Daou 2019]
- 29 mM-1 s-1 for 4-Hydroxy-3-methoxybenzyl alcohol (wild type enzyme, at pH 7.5 and 25°C); Methylovorus sp. MP688 [Dijkman 2015]
- 3 mM-1 s-1 for cinnamyl alcohol (pH 7.5, 25°C); Fusarium graminearum [Cleveland 2021]
- 3.2 mM-1 s-1 for cinnamyl alcohol (pH 7.5, 25°C); Fusarium oxysporum f. sp. lycopersici [Cleveland 2021]
- 3.9 mM-1 s-1 for 4-Hydroxy-3-methoxybenzyl alcohol (mutant enzyme W369A, at pH 7.5 and 25°C); Methylovorus sp. MP688 [Dijkman 2015]
- 3100 mM-1 s-1 for 4-methoxybenzyl alcohol (pH 6, 25°C, presence of 1 mM H2O2); Pleurotus eryngii [Serrano 2019]
- 3120 mM-1 s-1 for 4-methoxybenzyl alcohol (pH 6, 25°C, presence of 15 mM H2O2); Pleurotus eryngii [Serrano 2019]
- 3390 mM-1 s-1 for 4-methoxybenzyl alcohol (pH 6, 25°C); Pleurotus eryngii [Serrano 2019]
- 5.1 mM-1 s-1 for 3-Methoxybenzyl alcohol (pH 7.5, 25°C); Fusarium oxysporum f. sp. lycopersici [Cleveland 2021]
- 57 mM-1 s-1 for 4-(Hydroxymethyl)benzaldehyde (pH 7.0, 25°C); Methylovorus sp. MP688 [Dijkman 2014a]
- 7 mM-1 s-1 for 5-(hydroxymethyl)furfural (pH 7.0, 25°C); Methylovorus sp. MP688 [Dijkman 2014a]
- 7.1 mM-1 s-1 for 5-(hydroxymethyl)furfural (pH 8.0, 25°C); Methylovorus sp. MP688 [Dijkman 2014b]
- 7.268 mM-1 s-1 for furan-2,5-dicarbaldehyde (pH 6, 30°C); Trametes cinnabarina [Daou 2019]
- 8 mM-1 s-1 for 3-Methoxybenzyl alcohol (pH 7.5, 25°C); Fusarium graminearum [Cleveland 2021]
- 8.3 mM-1 s-1 for veratryl alcohol (pH 7.5, 25°C); Fusarium oxysporum f. sp. lycopersici [Cleveland 2021]
- 8.5 mM-1 s-1 for 4-Hydroxy-3-methoxybenzyl alcohol (mutant enzyme W466F, at pH 7.5 and 25°C); Methylovorus sp. MP688 [Dijkman 2015]
- 9 mM-1 s-1 for 5-(hydroxymethyl)furfural (wild-type, pH 8.0, 25°C); Methylovorus sp. MP688 [Martin 2018]

Specific activity:
- 0.2 µmol/min/mg (recombinant protein, substrate vanillyl alcohol, pH 7.0, 25°C); Pseudomonas nitroreducens [Vinambres 2020]
- 2 µmol/min/mg (recombinant protein, substrate vanillyl alcohol, reaction of EC 1.1.3.47, pH 7.0, 25°C); Pseudomonas sp. 11/12A [Vinambres 2020]
- 3.3 µmol/min/mg (recombinant protein, substrate vanillyl alcohol, reaction of EC 1.1.3.38, pH 7.0, 25°C); Methylovorus sp. MP688 [Vinambres 2020]

Function:
- evolution (the enzyme is a member of the glucosemethanol-choline oxidase (GMC) oxidoreductase superfamily and the AAO family. Phylogenetic analysis of the AAOs in Pleurotus ostreatous revealed that they cluster into two groups); Pleurotus ostreatus [Feldman 2015]
- malfunction (mutants with a disrupted hmfH gene accumulate 5-hydroxymethylfuroic acid when cultured in the presence of 5-(hydroxymethyl)furfural); Cupriavidus basilensis [Koopman 2010]
- metabolism (the enzyme is important in the 5-hydroxymethylfurfural degradation pathway, verview); Pleurotus eryngii [Ferreira 2015]
- metabolism (the enzyme is involved in degradation of 5-(hydroxymethyl)furfural); Cupriavidus basilensis [Koopman 2010]
- metabolism (the enzyme is involved in the degradation and detoxification of 5-(hydroxymethyl)furfural); Methylovorus sp. MP688 [Dijkman 2014b]
- physiological function (Pleurotus ostreatus is capable to metabolize and detoxify 5-hydroxymethylfurfural at 30 mM within 48 h, converting it into 2,5-bis-hydroxymethylfuran and 2,5-furandicarboxylic acid. Two enzymes groups, which belong to the ligninolytic system, aryl-alcohol oxidases and a dehydrogenase, are involved in this process. 5-Hydroxymethylfurfural induces the transcription and production of these enzymes, accompanied by an increase in activity levels); Pleurotus ostreatus [Feldman 2015]
- physiological function (the enzyme is involved in lignin degradation. Within this multienzymatic process, which enables the recycling of carbon fixed by photosynthesis in land ecosystems, AAO reduces O2, providing the H2O2 required by ligninolytic peroxidases to oxidize the recalcitrant lignin polymer); Pleurotus eryngii [Ferreira 2015]
- physiological function (the enzyme is involved in the degradation of 5-hydroxymethylfurfural. Two enzymes groups, which belong to the ligninolytic system, aryl-alcohol oxidase and a dehydrogenase, are involved in this process); Pleurotus ostreatus [Feldman 2015]

Expression:
- up-regulated (5-hydroxymethylfurfural increases the expression, translation, and activity of enzymes involved in the ligninolytic system, including aryl-alcohol oxidases and a dehydrogenase); Pleurotus ostreatus [Feldman 2015]
- up-regulated (expression is induced in presence of 5-hydroxymethylfurfural); Pleurotus ostreatus [Feldman 2015]

Localisation:
- extracellular; Pleurotus ostreatus [Feldman 2015]
- extracellular (the enzyme is secreted); Pleurotus ostreatus, Pleurotus eryngii [Feldman 2015, Ferreira 2015]

Post-translational modification:
- glycoprotein (protein is predicted to be N-glycosylated on sites N309, N386, and N644); Colletotrichum graminicola [Mathieu 2020]

Variants:
- F397Y (mutant shows improved production of 2,5-furandicarboxylic acid, with 70% yield); Pleurotus eryngii [Serrano 2019]
- F434A (the mutant shows reduced activity with 4-hydroxy-3-methoxybenzyl alcohol compared to the wild type enzyme); Methylovorus sp. MP688 [Dijkman 2015]
- F501H (mutant shows improved production of 2,5-furandicarboxylic acid, with 97% yield); Pleurotus eryngii [Serrano 2019]
- H467A (catalysis of the mutant enzyme is severely reduced compared to that of the wild-type enzyme. With vanillyl alcohol as the substrate, the kcat value of the mutant enzyme is 4400 times lower than that of the wild-type enzyme); Methylovorus sp. MP688 [Dijkman 2014b]
- H467A (the mutant shows reduced activity with 4-hydroxy-3-methoxybenzyl alcohol compared to the wild type enzyme); Methylovorus sp. MP688 [Dijkman 2015]
- H91N/L170M (mutant with increased activity on 5-hydroxymethylfurfural and its oxidation products); Pleurotus eryngii [Vina-Gonzalez 2020]
- H91N/L170M/F501W (mutant with increased activity on 5-hydroxymethylfurfural and its oxidation products); Pleurotus eryngii [Vina-Gonzalez 2020]
- H91N/L170M/I500M/F501W (mutant with increased activity on 5-hydroxymethylfurfural and its oxidation products); Pleurotus eryngii [Vina-Gonzalez 2020]
- I500M (mutant shows improved production of 2,5-furandicarboxylic acid, with 80% yield); Pleurotus eryngii [Serrano 2019]
- I500M/F501 W (mutant shows improved production of 2,5-furandicarboxylic acid, reaching a total turnover number over 16,000 in presence of 15 mM 5-hydroxymethylfurfural); Pleurotus eryngii [Serrano 2019]
- I73V/H74Y/G356H/V367L/T414K/A419Y/A435E (most thermostable variant isolated with an improvement of melting temperature of 12 degrees compared to wild-type); Methylovorus sp. MP688 [Martin 2018]
- I73V/H74Y/G356H/V367R/T414K/A419Y/A435E/W466F (introduction of mutation W466F to mutant I73V/H74Y/G356H/V367L/T414K/A419Y/A435E leads to a decrease in thermostability but improved synthesis of furan-2,5-dicarboxylate. At 25°C, an almost full conversion in 24 h can be achieved); Methylovorus sp. MP688 [Martin 2018]
- M103A (the mutant shows reduced activity with 4-hydroxy-3-methoxybenzyl alcohol compared to the wild type enzyme); Methylovorus sp. MP688 [Dijkman 2015]
- N511A (the mutant shows reduced activity with 4-hydroxy-3-methoxybenzyl alcohol compared to the wild type enzyme); Methylovorus sp. MP688 [Dijkman 2015]
- synthesis (expression of HMFO and HMF/furfural oxidoreductase HmfH from Cupriavidus basilensis HMF14 in Raoultella ornithinolytica BF60 results in an increase in 2,5-furandicarboxylic acid production from 51.0 to 93.6 mM, and the molar conversion ratio of 5-hydroxymethylfurfural to 2,5-furandicarboxylic acid increases from 51.0 to 93.6%); Methylovorus sp. MP688 [Yuan 2018]
- V367 (the mutant shows increased activity with 5-formylfuran-2-carboxylate compared to the wild type enzyme); Methylovorus sp. MP688 [Dijkman 2015]
- V367K (the mutant shows reduced activity with 4-hydroxy-3-methoxybenzyl alcohol compared to the wild type enzyme); Methylovorus sp. MP688 [Dijkman 2015]
- V367R/W466F (significant improvement of conversion rate); Methylovorus sp. MP688 [Gandomkar 2019]
- V367R/W466F (the mutant shows strongly increased activity with 5-formylfuran-2-carboxylate compared to the wild type enzyme); Methylovorus sp. MP688 [Dijkman 2015]
- V465A (the mutant shows reduced activity with 4-hydroxy-3-methoxybenzyl alcohol compared to the wild type enzyme); Methylovorus sp. MP688 [Dijkman 2015]
- V465S (significant improvement of conversion rate); Methylovorus sp. MP688 [Gandomkar 2019]
- V465S (the active site is additionally enlarged by a Thr residue. This residue establishes a hydrogen-bonding interaction with the substrates and allows for enantioselective oxidation of a range of sec-thiols); Methylovorus sp. MP688 [Pickl 2018]
- V465T (significant improvement of conversion rate and enantioselectivity with sec-allylic alcohols); Methylovorus sp. MP688 [Gandomkar 2019]
- V465T (the active site is additionally enlarged by a Thr residue. This residue establishes a hydrogen-bonding interaction with the substrates and allows for enantioselective oxidation of a range of sec-thiols); Methylovorus sp. MP688 [Pickl 2018]
- V465T/W466H (significant improvement of conversion rate); Methylovorus sp. MP688 [Gandomkar 2019]
- W369A (the mutant shows reduced activity with 4-hydroxy-3-methoxybenzyl alcohol compared to the wild type enzyme); Methylovorus sp. MP688 [Dijkman 2015]
- W466A (the mutant shows reduced activity with 4-hydroxy-3-methoxybenzyl alcohol compared to the wild type enzyme); Methylovorus sp. MP688 [Dijkman 2015]
- W466F (the mutant shows increased activity with 5-formylfuran-2-carboxylate compared to the wild type enzyme); Methylovorus sp. MP688 [Dijkman 2015]
- Y334F (mutant exhibits specific activities comparable to the wild-type for carbohydrates, diols, aryl alcohols, 5-hydroxymethylfurfural and 5-hydroxymethyl-2-furancarboxylic acid); Colletotrichum graminicola [Mathieu 2020]
- Y334W (mutant exhibits increased specific activity toward carbohydrates and decreased activity toward diols, aryl alcohols, and furans); Colletotrichum graminicola [Mathieu 2020]

Subunits:
- x * 57000, MALDI-TOF; Pseudomonas nitroreducens, Methylovorus sp. MP688, Pseudomonas sp. 11/12A [Vinambres 2020]
- x * 70000, SDS-PAGE; Methylovorus sp. MP688 [Dijkman 2014b, Wu 2020]
- x * 75000, SDS-PAGE; Pleurotus ostreatus [Feldman 2015]
- x * 77500, SDS-PAGE, and x * 77507, calculated from sequence, deglycosylated protein; Colletotrichum graminicola [Mathieu 2020]

Molecular weight:
- 70000 Da (x * 70000, SDS-PAGE); Methylovorus sp. MP688 [Dijkman 2014b]

pH optimum:
- 6; Pleurotus eryngii [Ferreira 2015]
- 7 (assay at); Methylovorus sp. MP688 [Dijkman 2014a]
- 7 (substrate5-hydroxymethylfurfural); Colletotrichum graminicola [Mathieu 2020]
- 7.5; Fusarium oxysporum f. sp. lycopersici, Fusarium graminearum [Cleveland 2021]
- 7.5-8; Methylovorus sp. MP688, Pseudomonas sp. 11/12A [Vinambres 2020]
- 8 (assay at); Methylovorus sp. MP688 [Dijkman 2014b]

pH range:
- 10 (5% residual activity); Methylovorus sp. MP688 [Vinambres 2020]
- 5-10; Fusarium oxysporum f. sp. lycopersici, Fusarium graminearum [Cleveland 2021]
- 5.5 (50% of the activity at pH 7.0, substrate 5-hydroxymethylfurfural); Colletotrichum graminicola [Mathieu 2020]
- 6-10 (more than 65% of maximum activity); Pseudomonas nitroreducens [Vinambres 2020]
- 9 (complete loss of activity); Pseudomonas sp. 11/12A [Vinambres 2020]

Temperature optimum:
- 25 °C (assay at); Methylovorus sp. MP688, Pleurotus eryngii [Dijkman 2014a, Dijkman 2014b, Ferreira 2015]
- 30 °C (assay at); Cupriavidus basilensis [Koopman 2010]
- 35-40 °C; Pseudomonas sp. 11/12A [Vinambres 2020]
- 40-45 °C; Pseudomonas nitroreducens [Vinambres 2020]
- 45 °C; Methylovorus sp. MP688 [Vinambres 2020]

Temperature range:
- 25-45 °C (more than 80% of maximum activity); Methylovorus sp. MP688 [Vinambres 2020]

pI:
- 6.1 (calculated from sequence); Methylovorus sp. MP688, Pseudomonas sp. 11/12A [Vinambres 2020]
- 6.5 (calculated from sequence); Pseudomonas nitroreducens [Vinambres 2020]

Thermal stability:
- 25 °C (initial loss of 10% of activity, thereafter stable or at least 22 h); Colletotrichum graminicola [Mathieu 2020]
- 40 °C (melting temperature); Pseudomonas sp. 11/12A [Vinambres 2020]
- 44 °C (melting temperature); Pseudomonas nitroreducens [Vinambres 2020]
- 48 °C (melting temperature); Methylovorus sp. MP688 [Vinambres 2020]
- 48.5 °C (melting temperature, wild-type); Methylovorus sp. MP688 [Martin 2018]
- 60.5 °C (melting temperature, mutant I73V/H74Y/G356H/V367L/T414K/A419Y/A435E); Methylovorus sp. MP688 [Martin 2018]

Storage:
- pH 6, tartrate buffer, 48 h, 40% residual activity, stable in presence of 3 mM 5-hydroxymethylfurfural; Trametes cinnabarina [Daou 2019]

Organic solvents:
- the enantioselectivity of the reaction with sec-allylic alcohols can be tuned by applying either pressure or by the addition of cosolvents sucgh as DMSO, isooctane, glycerol, n-heptane, methynol, ethanol, acetone, DMF; Methylovorus sp. MP688 [Gandomkar 2019]

Crystal structure:
- hanging drop vapor diffusion method, using 16-22% (w/v) PEG3350 and 200 mM magnesium formate; Methylovorus sp. MP688 [Dijkman 2015]
- homology modeling of structure. The central, seven-bladed beta-propeller domain and the C-terminal, immunoglobulin-like beta-sandwich together constitute the AA5_2 catalytic module (residues Val199 to Leu689). The N-terminal domain contains conserved disulfide bridges and an overall fold typical of a PAN_1 domain; Colletotrichum graminicola [Mathieu 2020]

Cloning:
- expressed in Escherichia coli BL21(DE3) cells; Methylovorus sp. MP688 [Dijkman 2015]
- expression in Escherichia coli; Methylovorus sp. MP688, Pseudomonas nitroreducens, Pseudomonas sp. 11/12A [Dijkman 2014b, Gandomkar 2019, Vinambres 2020]
- expression in Pichia pastoris; Colletotrichum graminicola, Fusarium oxysporum f. sp. lycopersici, Fusarium graminearum [Mathieu 2020, Cleveland 2021]
- gene aao, recombinant enzyme expression in Escherichia coli; Pleurotus eryngii [Ferreira 2015]
- when the structural genes of the furfural catabolic pathway are expressed in a heterologous host, Pseudomonas putida S12, they yield a strain capable of utilizing 5-(hydroxymethyl)furfural and furfural as sole carbon sources; Cupriavidus basilensis [Koopman 2010]

Purification:
- HisTrap column chromatography and Superdex 200 gel filtration; Methylovorus sp. MP688 [Dijkman 2015]
- recombinant enzyme from Escherichia coli; Pleurotus eryngii [Ferreira 2015]
- recombinant protein; Fusarium oxysporum f. sp. lycopersici, Fusarium graminearum [Cleveland 2021]

Application:
- biofuel production (current large-scale pretreatment processes for lignocellulosic biomass are generally accompanied by the formation of toxic degradation products, such as 5-hydroxymethylfurfural (HMF), which inhibit cellulolytic enzymes and fermentation by ethanol-producing yeast. Overcoming these toxic effects is a key technical barrier in the biochemical conversion of plant biomass to biofuels. Pleurotus ostreatus, a white-rot fungus, can efficiently degrade lignocellulose, and it can tolerate and metabolize HMF involving HMF oxidase (HMFO) encoded by HmfH); Pleurotus ostreatus [Feldman 2015]
- biotechnology (development of a facile gene shuffling approach to rapidly combine stabilizing mutations in a one-pot reaction. This allows the identification of the optimal combination of several beneficial mutations. The approach quickly discriminates stable and active multi-site variants, making it a very useful addition to FRESCO (framework for rapid enzyme stabilization by computational libraries) method); Methylovorus sp. MP688 [Martin 2018]
- synthesis (AAO is able to produce 2,5-furandicarboxylic acid from formylfurancarboxylic acid, allowing full oxidation of 5-hydroxymethylfurfural. During 5-hydroxymethylfurfural reactions, an inhibitory effect of the H2O2 produced in the first two oxidation steps is the cause of the lack of AAO activity on formylfurancarboxylic acid. 5-Hydroxymethylfurfural is successfully converted into 2,5-furandicarboxylic acid when the AAO reaction is carried out in the presence of catalase); Pleurotus eryngii [Serrano 2019]
- synthesis (HMFO is used to convert 5-hydroxymethylfurfural to 2,5-diformylfuran and 5-formylfuroic acid (FFA), which is consecutively transformed to 2,5-furandicarboxylic acid by lipase Novozym 435. To facilitate the purification, a coupled alkali precipitation was developed to recover 2,5-furandicarboxylic acid from organic solvent with an improved purity from 84.4 to 99.0% and recovery of 78.1%); Methylovorus sp. MP688 [Wu 2020]
- synthesis (biocatalytic production of furan-2,5-dicarboxylate, a biobased platform chemical for the production of polymers); Methylovorus sp. MP688 [Dijkman 2014a]
- synthesis (enantioselective oxidation of sec-allylic alcohols using variants of the berberine bridge enzyme analogue from Arabidopsis thaliana (AtBBE15) and the 5-(hydroxymethyl)furfural oxidase (HMFO) and its variants V465T, V465S, V465T/W466H and V367R/W466F. The enantioselectivity can be tuned by applying either pressure or by the addition of cosolvents); Methylovorus sp. MP688 [Gandomkar 2019]
- synthesis (expression of HMFO in Pseudomonas putida S12 for the biocatalytic conversion of 5-hydroxymethylfurfural to FDCA. 35.7 mM 2,5-furandicarboxylic acid is produced from 50 mM 5-hydroxymethylfurfural in 24 h without notable inhibition. When the initial 5-ydroxymethylfurfural concentration is elevated to 100 mM, remarkable inhibition on 2,5-furandicarboxylic acid production is observed. Increasing the inoculum density solves the substrate inhibition. Using a fed-batch strategy, 545 mM of 2,5-furandicarboxylic acid can be accumulatively produced after 72 h); Methylovorus sp. MP688 [Hsu 2020]
- synthesis (one-pot synthetic pathway to yield 2,5-furandicarboxylic acid from furfural. An oxidase and a prenylated flavin mononucleotide-dependent reversible decarboxylase, catalyze furfural oxidation and carboxylation of 2-furoic acid, respectively. The reversible decarboxylase is identified in Paraburkholderia fungorum KK1, whereas hydroxymethylfurfural oxidase from Methylovorus sp. MP688 exhibits furfural oxidation activity); Methylovorus sp. MP688 [Kawanabe 2021]
- synthesis (oxidative kinetic resolution of racemic sec-thiols by enzyme variants, yielding the corresponding thioketones and nonreacted R-configured thiols with excellent enantioselectivities (E+200)); Methylovorus sp. MP688 [Pickl 2018]
- synthesis (production of 2,5-furandicarboxylic acid by biotransformation of 5-hydroxymethylfurfural. Genes encoding 5-hydroxymethylfurfural oxidase and 5-hydroxymethylfurfural/furfural oxidoreductase from Cupriavidus basilensis HMF14 are introduced into Raoultella ornithinolytica BF60. The 2,5-furandicarboxylic acid production in the engineered whole-cell biocatalyst increases from 51.0 to 93.6 mM, and the molar conversion ratio of 5-hydroxymethylfurfural to 2,5-furandicarboxylic acid increases from 51.0 to 93.6%); Methylovorus sp. MP688 [Yuan 2018]
- synthesis (synthetic pathway to yield 2,5-furandicarboxylic acid from furfural, produced from lignocellulosic biomass. The pathway consists of an oxidase and a prenylated flavin mononucleotide (prFMN)-dependent reversible decarboxylase, catalyzing furfural oxidation and carboxylation of 2-furoic acid, respectively. Upon coexpression in Escherichia coli, as well as a flavin prenyltransferase, 2,5-furandicarboxylic acid can be produced from furfural via 2-furoic acid in one pot); Methylovorus sp. MP688 [Kawanabe 2021]
- synthesis (the combination of alcohol oxidase and catalase is most effective in converting over 97% 5-hydroxymethylfurfural to 2,5-diformylfuran in 72 h); Komagataella phaffii [Cajnko 2020]
- synthesis (utilization of whole-cell Paraburkholderia azotifigens F18 for selective reduction of 5-hydroxymethylfurfural to 2,5-bis(hydroxymethyl)furan (BHMF) or oxidation to 5-hydroxymethyl-2-furancarboxylic acid (HMFCA). The whole-cell system can proceed an efficient hydrogenation reaction toward 5-hydroxymethylfurfural with a good selectivity of 97.6% to yield the BHMF at 92.2%. BHMF can be further oxidized to HMFCA and 2,5-furandicarboxylic acid (FDCA). The genes encoding HMF oxidoreductase/oxidase of whole-cell F18 are then deleted to prevent the further conversion of HMFCA to FDCA, which leads to a 10-fold decrease of FDCA. An 5-hydroxymethylfurfural conversion of 100% with an HMFCA yield of 98.3% is finally achieved, with an selectivity of 96.3% and a yield of 85.1% even at a high substrate concentration of up to 200 mM); Paraburkholderia azotifigens [Xu 2020]
- synthesis biooxidation of benzylic alcohols in the presence of various organic (co)solvents. The enzyme activity decreases at elevated concentrations of water-miscible polar solvents, while the presence of (halogenated) hydrocarbons is tolerated up to 90% (v/v), which leads to drastically improved conversions of up to >99% in case of hexafluorobenzene. This effect is correlated with the improved solubility of O2 in the employed solvents; Methylovorus sp. MP688 [Pickl 2017]

References:
[Dijkman 2014a] Dijkman, W.; Groothuis, D.; Fraaije, M. Enzyme-catalyzed oxidation of 5-hydroxymethylfurfural to furan-2,5-dicarboxylic acid (2014), Angew. Chem. Int. Ed. Engl., 53, 6515-6518.
[Dijkman 2014b] Dijkman, W.; Fraaije, M. Discovery and characterization of a 5-hydroxymethylfurfural oxidase from Methylovorus sp. strain MP688 (2014), Appl. Environ. Microbiol., 80, 1082-1090.
[Koopman 2010] Koopman, F.; Wierckx, N.; De Winde, J.; Ruijssenaars, H. Identification and characterization of the furfural and 5-(hydroxymethyl)furfural degradation pathways of Cupriavidus basilensis HMF14 (2010), Proc. Natl. Acad. Sci. USA, 107, 4919-4924.
[Dijkman 2015] Dijkman, W.; Binda, C.; Fraaije, M.; Mattevi, A. Structure-based enzyme tailoring of 5-hydroxymethylfurfural oxidase (2015), ACS Catal., 5, 1833-1839.
[Feldman 2015] Feldman, D.; Kowbel, D.J.; Glass, N.L.; Yarden, O.; Hadar, Y. Detoxification of 5-hydroxymethylfurfural by the Pleurotus ostreatus lignolytic enzymes aryl alcohol oxidase and dehydrogenase (2015), Biotechnol. Biofuels, 8, 63 .
[Ferreira 2015] Ferreira, P.; Hernandez-Ortega, A.; Lucas, F.; Carro, J.; Herguedas, B.; Borrelli, K.W.; Guallar, V.; Martinez, A.T.; Medina, M. Aromatic stacking interactions govern catalysis in aryl-alcohol oxidase (2015), FEBS J., 282, 3091-3106 .
[Mathieu 2020] Mathieu, Y.; Offen, W.; Forget, S.; Ciano, L.; Viborg, A.; Blagova, E.; Henrissat, B.; Walton, P.; Davies, G.; Brumer, H. Discovery of a fungal copper radical oxidase with high catalytic efficiency toward 5-hydroxymethylfurfural and benzyl alcohols for bioprocessing (2020), ACS Catal., 10, 3042-3058 .
[Xu 2020] Xu, J.; He, A.; Wu, B.; Hu, L.; Liu, X.; Wu, Z.; Xia, J.; Xu, J.; Zhou, S. Redox-switchable biocatalyst for controllable oxidation or reduction of 5-hydroxymethylfurfural into high-value derivatives (2020), ACS Omega, 5, 19625-19632 .
[Gandomkar 2019] Gandomkar, S.; Jost, E.; Loidolt, D.; Swoboda, A.; Pickl, M.; Elaily, W.; Daniel, B.; Fraaije, M.; Macheroux, P.; Kroutil, W. Biocatalytic enantioselective oxidation of sec-allylic alcohols with flavin-dependent oxidases (2019), Adv. Synth. Catal., 361, 5264-5271 .
[Pickl 2018] Pickl, M.; Swoboda, A.; Romero, E.; Winkler, C.; Binda, C.; Mattevi, A.; Faber, K.; Fraaije, M. Kinetic resolution of sec-thiols by enantioselective oxidation with rationally engineered 5-(hydroxymethyl)furfural oxidase (2018), Angew. Chem. Int. Ed. Engl., 57, 2864-2868 .
[Wu 2020] Wu, S.; Liu, Q.; Tan, H.; Zhang, F.; Yin, H. A novel 2,5-furandicarboxylic acid biosynthesis route from biomass-derived 5-hydroxymethylfurfural based on the consecutive enzyme reactions (2020), Appl. Biochem. Biotechnol., 191, 1470-1482 .
[Vinambres 2020] Vinambres, M.; Espada, M.; Martinez, A.T.; Serrano, A. Screening and evaluation of new hydroxymethylfurfural oxidases for furandicarboxylic acid production (2020), Appl. Environ. Microbiol., 86, e00842 .
[Vina-Gonzalez 2020] Vina-Gonzalez, J.; Martinez, A.T.; Guallar, V.; Alcalde, M. Sequential oxidation of 5-hydroxymethylfurfural to furan-2,5-dicarboxylic acid by an evolved aryl-alcohol oxidase (2020), Biochim. Biophys. Acta, 1868, 140293 .
[Yuan 2018] Yuan, H.; Li, J.; Shin, H.D.; Du, G.; Chen, J.; Shi, Z.; Liu, L. Improved production of 2,5-furandicarboxylic acid by overexpression of 5-hydroxymethylfurfural oxidase and 5-hydroxymethylfurfural/furfural oxidoreductase in Raoultella ornithinolytica BF60 (2018), Biores. Technol., 247, 1184-1188 .
[Martin 2018] Martin, C.; Ovalle Maqueo, A.; Wijma, H.; Fraaije, M. Creating a more robust 5-hydroxymethylfurfural oxidase by combining computational predictions with a novel effective library design (2018), Biotechnol. Biofuels, 11, 56 .
[Serrano 2019] Serrano, A.; Calvino, E.; Carro, J.; Sanchez-Ruiz, M.I.; Canada, F.J.; Martinez, A.T. Complete oxidation of hydroxymethylfurfural to furandicarboxylic acid by aryl-alcohol oxidase (2019), Biotechnol. Biofuels, 12, 217 .
[Cajnko 2020] Cajnko, M.; Novak, U.; Grilc, M.; Likozar, B. Enzymatic conversion reactions of 5-hydroxymethylfurfural (HMF) to bio-based 2,5-diformylfuran (DFF) and 2,5-furandicarboxylic acid (FDCA) with air Mechanisms, pathways and synthesis selectivity (2020), Biotechnol. Biofuels, 13, 66 .
[Cleveland 2021] Cleveland, M.; Lafond, M.; Xia, F.; Chung, R.; Mulyk, P.; Hein, J.; Brumer, H. Two Fusarium copper radical oxidases with high activity on aryl alcohols (2021), Biotechnol. Biofuels, 14, 138 .
[Daou 2019] Daou, M.; Yassine, B.; Wikee, S.; Record, E.; Duprat, F.; Bertrand, E.; Faulds, C. Pycnoporus cinnabarinus glyoxal oxidases display differential catalytic efficiencies on 5-hydroxymethylfurfural and its oxidized derivatives (2019), Fungal Biol. Biotechnol., 6, 004 .
[Kawanabe 2021] Kawanabe, K.; Aono, R.; Kino, K. 2,5-Furandicarboxylic acid production from furfural by sequential biocatalytic reactions (2021), J. Biosci. Bioeng., 132, 18-24 .
[Hsu 2020] Hsu, C.T.; Kuo, Y.C.; Liu, Y.C.; Tsai, S.L. Green conversion of 5-hydroxymethylfurfural to furan-2,5-dicarboxylic acid by heterogeneous expression of 5-hydroxymethylfurfural oxidase in Pseudomonas putida S12 (2020), Microb. Biotechnol., 13, 1094-1102 .
[Pickl 2017] Pickl, M.; Jost, E.; Glueck, S.; Faber, K. Improved biooxidation of Benzyl alcohols catalyzed by the flavoprotein (5-hydroxymethyl)furfural oxidase in organic solvents (2017), Tetrahedron, 73, 5408-5410 .